# Mycinamicin biosynthesis, malonyl-CoA + methylmalonyl-CoA => protomycinolide IV => mycinamicin II
KEGG module M00934
Class: Pathway modules > Biosynthesis of terpenoids and polyketides > Macrolide biosynthesis

[Reaction steps]
Step 1: Malonyl-CoA + Methylmalonyl-CoA => Protomycinolide IV. 3 Malonyl-CoA + 5 Methylmalonyl-CoA + 7 NADPH + 7 H+ <=> Protomycinolide IV + 8 CoA + 8 CO2 + 4 H2O + 7 NADP+ (R12660); catalysed by protomycinolide IV synthase 1 (mycAI, K24528), protomycinolide IV synthase 2 (mycAII, K24559), protomycinolide IV synthase 3 (mycAIII, K24560), protomycinolide IV synthase 4 (mycAIV, K24561), protomycinolide IV synthase 5 (mycAV, K24562).
Step 2: Protomycinolide IV => Mycinamicin VIII. dTDP-D-desosamine + Protomycinolide IV <=> Mycinamicin VIII + dTDP (R10876, EC 2.4.1.-); catalysed by protomycinolide IV desosaminyltransferase (mycB, K24529).
Step 3: Mycinamicin VIII => Mycinamicin VII. Mycinamicin VIII + NADPH + Oxygen + H+ <=> Mycinamicin VII + NADP+ + H2O (R10875, EC 1.14.13.-); catalysed by mycinamicin VIII C21 methyl hydroxylase (mycCI, CYP105L2, K24292), ferredoxin (mycCII, K24530).
Step 4: Mycinamicin VII => Mycinamicin VI. dTDP-6-deoxy-D-allose + Mycinamicin VII <=> Mycinamicin VI + dTDP (R10874, EC 2.4.1.-); catalysed by mycinamicin VII 6-deoxyallosyltransferase (mycD, K24531).
Step 5: Mycinamicin VI => Mycinamicin III. Mycinamicin VI + S-Adenosyl-L-methionine <=> Mycinamicin III + S-Adenosyl-L-homocysteine (R09822, EC 2.1.1.238); catalysed by mycinamicin VI 2''-O-methyltransferase (mycE, K21540).
Step 6: Mycinamicin III => Mycinamicin IV. Mycinamicin III + S-Adenosyl-L-methionine <=> Mycinamicin IV + S-Adenosyl-L-homocysteine (R09823, EC 2.1.1.237); catalysed by mycinamicin III 3''-O-methyltransferase (mycF, K21539).
Step 7: Mycinamicin IV => Mycinamicin V. Mycinamicin IV + NADPH + Oxygen + H+ <=> Mycinamicin V + NADP+ + H2O (R10877, EC 1.14.13.-); catalysed by mycinamicin IV hydroxylase/epoxidase (mycG, CYP107E1, K24390).
Step 8: Mycinamicin V => Mycinamicin II. Mycinamicin V + NADPH + Oxygen + H+ <=> Mycinamicin II + NADP+ + H2O (R10878, EC 1.14.13.-); catalysed by mycinamicin IV hydroxylase/epoxidase (mycG, CYP107E1, K24390).

[Required orthologs, block by block]
Step 1: complex of protomycinolide IV synthase 1 (mycAI, K24528) + protomycinolide IV synthase 2 (mycAII, K24559) + protomycinolide IV synthase 3 (mycAIII, K24560) + protomycinolide IV synthase 4 (mycAIV, K24561) + protomycinolide IV synthase 5 (mycAV, K24562)
Step 2: protomycinolide IV desosaminyltransferase (mycB, K24529)
Step 3: complex of mycinamicin VIII C21 methyl hydroxylase (mycCI, CYP105L2, K24292) + ferredoxin (mycCII, K24530)
Step 4: mycinamicin VII 6-deoxyallosyltransferase (mycD, K24531)
Step 5: mycinamicin VI 2''-O-methyltransferase (mycE, K21540)
Step 6: mycinamicin III 3''-O-methyltransferase (mycF, K21539)
Step 7: mycinamicin IV hydroxylase/epoxidase (mycG, CYP107E1, K24390)

[Logical definition]
(K24528+K24559+K24560+K24561+K24562) K24529 (K24292+K24530) K24531 K21540 K21539 K24390

[Pathways]
* Biosynthesis of 12-, 14- and 16-membered macrolides (map00522)
* Metabolic pathways (map01100)
* Biosynthesis of secondary metabolites (map01110)

[References]
* Anzai Y et al. Functional analysis of MycCI and MycG, cytochrome P450 enzymes involved in biosynthesis of mycinamicin macrolide antibiotics. Chem Biol 15:950-9 (2008) doi:10.1016/j.chembiol.2008.07.014
